CCR1 (Homo sapiens): relations recorded in Comparative Toxicogenomics Database
Pathway Commons computed the links between genes from records about chemicals. Many just mean that two genes share a chemical or a treatment in the cited papers.

CCR1 has its expression controlled by IFNG; NOG [PMID 27188386]; TNF.
CCR1 has its state changed by CXCL8 [PMID 25435355, 28238931]; HSPA1A [PMID 25435355, 31730894].
CCR1 is affected by 17alpha-ethynylestradiol [PMID 10770211]; 2,3,7,8-tetrachlorodibenzodioxine [PMID 26377647, 27913140, 29673856, 34747641]; 3,3',4,4'-tetrachlorobiphenyl [PMID 20638727]; 4-hydroxynon-2-enal [PMID 12419474, 19191707]; Arsenic [PMID 19654921, 19962721, 24675094]; Arsenic Trioxide [PMID 15894607]; BKM120 [PMID 36139627]; CGP 52608 [PMID 28238834]; N,N,N',N'-tetrakis(2-pyridylmethyl)ethylenediamine [PMID 19013360]; N-Nitrosopyrrolidine [PMID 32234424]; aflatoxin B1 [PMID 25378103, 32234424]; all-trans-retinoic acid [PMID 15498508, 15894607, 19828696, 33167477]; benzo[a]pyrene [PMID 25435355, 32234424, 32417428]; bis(2-ethylhexyl) phthalate [PMID 31163220]; cadmium dichloride [PMID 12160620]; cannabinoid [PMID 31250491]; cisplatin [PMID 15814532, 27594783]; cyclosporin A [PMID 27989131]; cyproterone acetate [PMID 10770211]; diuron [PMID 35967413]; dorsomorphin [PMID 27188386]; fluoride salt [PMID 19962721]; fumonisin B1 [PMID 27757495]; hydrogen peroxide [PMID 12419474]; irinotecan [PMID 15956246].
CCR1 is affected by lipopolysaccharide [PMID 26111115]; methyl methanesulfonate [PMID 23649840]; mevalonic acid [PMID 16321392]; nickel atom [PMID 25583101]; nickel sulfate [PMID 18202158]; paracetamol [PMID 19784758, 21420995]; perfluorooctane-1-sulfonic acid [PMID 32790152]; sarin [PMID 19522546]; silicon dioxide [PMID 23806026]; simvastatin [PMID 16321392]; sodium dichromate [PMID 17685462]; sotorasib [PMID 36139627]; styrene [PMID 15212811]; tamibarotene [PMID 15498508]; testosterone enanthate [PMID 17440010]; trametinib [PMID 36139627]; valproic acid [PMID 23179753, 24383497, 26272509, 27188386]; zearalenone [PMID 27757495].
CCR1 is in a complex with RORA.